Drug: Rocastine hydrochloride (USAN)
KEGG drug D05742

[Properties]
Formula: C13H19N3OS. HCl. H2O
Exact mass: 319.1121
Mol weight: 319.8507

[Efficacy]
Antihistaminic

[Targets]
H1-receptor antagonist

[Pathways of the targets]
Calcium signaling pathway (hsa04020)
Neuroactive ligand-receptor interaction (hsa04080)

[Classification]
Target-based classification of drugs > G Protein-coupled receptors > Rhodopsin family > Histamine > H1-receptor > Rocastine

[Cross-references]
CAS:
99617-35-3
PubChem:
LigandBox:
